Olfr921 (MGI:MGI:3030755)
Organism: Mus musculus
Type: Gene Ontology causal activity model

Annotated activities:
- Or8b54 acts causally upstream of or within sensory perception of smell [PMID 14611657]
- Or8b54 acts causally upstream of or within G protein-coupled receptor signaling pathway [PMID 14611657]
- Or8b54 has olfactory receptor activity [PMID 14611657]
Other statements:
- Or8b54 (located in membrane) [PMID 14611657]